Organism: Homo sapiens
Source: UniProt tissue, tissue

Members (4):
AKAP12, LCP2, NFAM1, PYDC5

Category: Monocytic cell lines